MNXR156819: Exchange of 7, 10, 13-Hexadecatrienoic Acid

Reaction: (Z,Z,Z)-7,10,13-Hexadecatrienoic Acid (MNXM744732) [side 1] = (Z,Z,Z)-7,10,13-Hexadecatrienoic Acid (MNXM744732) [side 2]
Mass and charge balanced. Transport between compartments.
Compounds:
- (Z,Z,Z)-7,10,13-Hexadecatrienoic Acid (MNXM744732; biggM:hexdtr), C16H25O2, charge -1, SMILES CCCCCC/C=C/C/C=C/C/C=C/CC(=O)[O-]

The same reaction in each source database:
- BiGG EX_hexdtr_e (Exchange of 7, 10, 13-Hexadecatrienoic Acid): (Z,Z,Z)-7,10,13-Hexadecatrienoic Acid [model boundary] = (Z,Z,Z)-7,10,13-Hexadecatrienoic Acid [extracellular]
